beta-glucuronidase (EC 3.2.1.31): catalytic mechanism

Catalyses the stepwise degradation of beta-D-glucuronic acid residues from the non-reducing termini of glycosaminoglycans (hyaluronic acid, heparan sulfate, dermatan sulfate, and chondroitin srulfate) to yield their respective glycosidase and hydrolysis results in release of alcohols and free glucuronic acid.
Reference protein: Beta-glucuronidase, GUSB (P08236) of Homo sapiens (Human)
Reaction: beta-D-glucosiduronate (CHEBI:83411) + water (CHEBI:15377) => alcohol (CHEBI:30879) + D-glucopyranuronate (CHEBI:58720)

Mechanism proposal 1 (rating 3 of 3): In this retaining mechanism, Glu540 acts as the catalytic nucleophile, forming an enzyme-substrate complex eliminating the alcohol product. Glu451 then abstracts a proton from the catalytic water, which cleaves the intermediate from the enzyme, regenerating the active site.
Step 1. 
References: Large scale analysis of the mutational landscape in β-glucuronidase: A major player of mucopolysaccharidosis type VII (PMID:26415878); Structure-based design, synthesis and biological evaluation of β-glucuronidase inhibitors (PMID:24771145); High Resolution Crystal Structure of Human β-Glucuronidase Reveals Structural Basis of Lysosome Targeting (PMID:24260279); Synthesis of novel inhibitors of β-glucuronidase based on benzothiazole skeleton and study of their binding affinity by molecular docking (PMID:21684753); Evaluation of bisindole as potent β-glucuronidase inhibitors: Synthesis and in silico based studies (PMID:24602903); Identification of Glu-540 as the Catalytic Nucleophile of Human beta -Glucuronidase Using Electrospray Mass Spectrometry (PMID:9852062); Structure of human β-glucuronidase reveals candidate lysosomal targeting and active-site motifs (PMID:8599764); Active Site Residues of Human -Glucuronidase: EVIDENCE FOR GLU540 AS THE NUCLEOPHILE AND GLU451 AS THE ACID-BASE RESIDUE (PMID:10438523)

Catalytic residues:
- Glu451 (Glu451 in PDB 1bhg chain A, CATH 3.20.20.80): proton shuttle (general acid/base)
- Tyr504 (Tyr504 in PDB 1bhg chain A, CATH 3.20.20.80): electrostatic stabiliser
- Glu540 (Glu540 in PDB 1bhg chain A, CATH 3.20.20.80): covalent catalysis
- Asp207 (Asp207 in PDB 1bhg chain A, CATH 2.60.120.260): electrostatic stabiliser
